Deoxycorticosterone
Organism: Homo sapiens

Receptors in cell-cell communication lists:
- NR3C1 (Glucocorticoid receptor): listed by MEBOCOST, MetaLinksDB; metabolite nuclear receptor; metabolite activation
- NR3C2 (Mineralocorticoid receptor): listed by MEBOCOST, MetaLinksDB; metabolite nuclear receptor; metabolite activation; metabolite binding; score 880
- HTR2B (5-hydroxytryptamine receptor 2B): listed by MetaLinksDB; metabolite binding; score 945
- HTR2C (5-hydroxytryptamine receptor 2C): listed by MetaLinksDB; metabolite binding; score 933